Caption: Metabolic pathway from heme to stercobilin. The metabolic products within the box are produced by the action of Clostridium perfringens ().
Paper: Depletion of Stercobilin in Fecal Matter from a Mouse Model of Autism Spectrum Disorders. Emily R. Sekera, et al. Metabolomics. 2017 Nov;13(11):132. PMC5685184, F1
Pathway figure: Metabolic pathway from heme to stercobilin
